Reaction catalysed:
- N(2)-citryl-N(6)-acetyl-N(6)-hydroxy-L-lysine + N(6)-acetyl-N(6)-hydroxy-L-lysine + ATP = aerobactin + AMP + diphosphate + H(+)
Rhea reactions: N(2)-citryl-N(6)-acetyl-N(6)-hydroxy-L-lysine + N(6)-acetyl-N(6)-hydroxy-L-lysine + ATP = aerobactin + AMP + diphosphate + H(+) (RHEA:32167)
Pathways recorded on its proteins:
- Siderophore biosynthesis; aerobactin biosynthesis (2)

Swiss-Prot proteins (2 in 2 organisms):
- Escherichia coli: iucC (Q47318)
- Vibrio mimicus: iucC (Q76BS5)

This is EC 6.3.2.39, aerobactin synthase.
Class: Ligases (EC 6.-.-.-) > Forming carbon-nitrogen bonds (EC 6.3.-.-) > Acid--amino-acid ligases (peptide synthases) (EC 6.3.2.-)
Comments:
- Requires Mg(2+).
- The enzyme is involved in the biosynthesis of aerobactin, a dihydroxamate siderophore.
- It belongs to a class of siderophore synthases known as type C nonribosomal peptide synthase-independent synthases (NIS).
- Type C enzymes are responsible for the formation of amide or ester bonds between a variety of substrates and a prochiral carboxyl group of a citrate molecule that is already linked to a different moiety at its other prochiral carboxyl group.
- The enzyme is believed to form an adenylate intermediate prior to ligation.
- Formerly EC 6.3.2.27.
